Pathway figure: Molecular Mechanisms of Spawning Habits for the Adaptive Radiation of Endemic East Asian Cyprinid Fishes
Paper: Molecular Mechanisms of Spawning Habits for the Adaptive Radiation of Endemic East Asian Cyprinid Fishes. Feng Chen, et al. Research (Wash D C). 2022;2022:9827986. PMC9513835, F7
Candidate Homo sapiens genes, from OCR of the figure and alias matching: CS, PFN2, A2M, ZP2

Caption: A schematic summary of the molecular mechanisms of two spawning habits for the adaptive radiation of endemic East Asian cyprinids. (a) The mechanisms underlying the hydration of semibuoyant eggs. ① Three pathways of yolk protein degradation. (i) Vtg degradation pathway, (ii) zinc metalloproteinase pathway, and (iii) ubiquitin-proteasome pathway. ② The pathways of Ca2+ and Mg2+ active transport. ③ The molecular structure of the egg envelope permeability transition pore. Proteins in red and blue show significant upregulation and downregulation in semibuoyant eggs, respectively. (b) The mechanisms underlying adhesiveness formation of adhesive eggs. ① The crosslinks of microfilament-associated proteins and adhesive-related proteins. ② The hardening of the egg envelope. Proteins in red show significant upregulation in adhesive eggs. Details are shown in Tables and . ③ The biosynthesis of glycosaminoglycan (GAG) in the ovary, including the biosynthesis of immediate precursors of GAG determined by proteomics analysis (details are shown in Table and Figure ) and the synthesis and modification of heparan sulphate (HS) and chondroitin/dermatan sulphates (CS/DS) by transcriptomics analysis (details are shown in Table and ). EE: egg envelope; PVS: perivitelline space; Yp: yolk protein; FAA: free amino acids; Vtg: vitellogenin; Ub: ubiquitin; CaC: Ca2+ channel; CA: cortical alveoli; PM: plasma membrane; AL: adhesive layer.
